Organism: Homo sapiens
Source: miRTarBase
Content: experimentally tested microRNA to target interactions; genes are those of the organism named

Weak evidence from HITS-CLIP, PMID 19536157 (1):
KLHDC10

Weak evidence from HITS-CLIP, PMID 23313552 (3):
CREB3L2, KIAA1143, TBL1XR1

Weak evidence from HITS-CLIP, PMID 23824327 (10):
- AKR7L (aldo-keto reductase family 7 like (gene/pseudogene))
- CEP89 (centrosomal protein 89)
- CMBL (carboxymethylenebutenolidase homolog)
- EXOSC2 (exosome component 2)
- FGF10 (fibroblast growth factor 10)
- GPATCH11 (G-patch domain containing 11)
- HSD17B12 (hydroxysteroid 17-beta dehydrogenase 12)
- NCBP3 (nuclear cap binding subunit 3)
- PLXDC2 (plexin domain containing 2)
- ZNF347 (zinc finger protein 347)

Weak evidence from HITS-CLIP, PMID 24906430 (1):
- GLRA2 (glycine receptor alpha 2)

Weak evidence from HITS-CLIP, PMID 27418678 (1):
- PAQR8 (progestin and adipoQ receptor family member 8)

Weak evidence from PAR-CLIP, HITS-CLIP, PMID 21572407 (1):
HOOK1

Weak evidence from PAR-CLIP, PMID 20371350 (3):
- CSDE1 (cold shock domain containing E1)
- H3-3B (H3.3 histone B)
- KIF21A (kinesin family member 21A)

Weak evidence from PAR-CLIP, PMID 21572407 (7):
PPP2CA WDR77 LCOR SC5D SOCS5 CDC50A PALM2AKAP2

Weak evidence from PAR-CLIP, PMID 22012620 (3):
CYP27C1, KLHL3, RAB18

Weak evidence from PAR-CLIP, PMID 22100165 (1):
- BRCC3 (BRCA1/BRCA2-containing complex subunit 3)

Weak evidence from PAR-CLIP, PMID 23446348 (8):
- PAFAH1B2 (platelet activating factor acetylhydrolase 1b catalytic subunit 2)
- INSYN1 (inhibitory synaptic factor 1)
- RAPH1 (Ras association (RalGDS/AF-6) and pleckstrin homology domains 1)
- CYGB (cytoglobin)
- CEP97 (centrosomal protein 97)
- RYK (receptor like tyrosine kinase)
- UQCRB (ubiquinol-cytochrome c reductase binding protein)
- ZMAT3 (zinc finger matrin-type 3)

Weak evidence from PAR-CLIP, PMID 23592263 (5):
- LAMA4 (laminin subunit alpha 4)
- SEC22C (SEC22 homolog C, vesicle trafficking protein)
- GUCY1A2 (guanylate cyclase 1 soluble subunit alpha 2)
- ENDOD1 (endonuclease domain containing 1)
- SLC30A1 (solute carrier family 30 member 1)

Weak evidence from PAR-CLIP, PMID 26701625 (1):
NUDT3

Weak evidence from PAR-CLIP, PMID 27292025 (7):
ARHGEF26 GPSM2 ISCU KLHL7 KRI1 RDH11 TAF13

microRNA: hsa-miR-7705
